Enzyme: coproporphyrinogen oxidase
EC 1.3.3.3
Class: Oxidoreductases > Acting on the CH-CH group of donors > With oxygen as acceptor
Systematic name: coproporphyrinogen:oxygen oxidoreductase (decarboxylating)
Also called: coproporphyrinogen III oxidase; coproporphyrinogenase

[Reaction]
* coproporphyrinogen III + O2 + 2 H+ = protoporphyrinogen-IX + 2 CO2 + 2 H2O

[Reactions in KEGG]
* Coproporphyrinogen III + Oxygen <=> Protoporphyrinogen IX + 2 CO2 + 2 H2O (R03220)

[Substrates]
* coproporphyrinogen III; O2; H+

[Products]
* protoporphyrinogen IX; CO2; H2O

[Pathways]
* Porphyrin metabolism (map00860)
* Metabolic pathways (map01100)
* Biosynthesis of secondary metabolites (map01110)

[Orthologs]
* coproporphyrinogen III oxidase (CPOX, hemF, K00228): human CPOX; budding yeast HEM13; Arabidopsis LIN2, hemf2; E. coli hemF

[History]
* EC 1.3.3.3 created 1972, modified 2003

[References]
* del Batlle AM et al. Purification and properties of coproporphyrinogenase. Biochem J 97:731-40 (1965) PMID:5881662
* Medlock AE and Dailey HA. Human coproporphyrinogen oxidase is not a metalloprotein. J Biol Chem 271:32507-10 (1996) PMID:8955072
* Kohno H et al. Coproporphyrinogen oxidase. Purification, molecular cloning, and induction of mRNA during erythroid differentiation. J Biol Chem 268:21359-63 (1993) PMID:8407975
